Pathway figure: Biosynthetic pathway for propionyl-CoA
Paper: De novo Biosynthesis of Odd-Chain Fatty Acids in Yarrowia lipolytica Enabled by Modular Pathway Engineering. Young-kyoung Park, et al. Front Bioeng Biotechnol. 2019;7:484. PMC6987463, F2
Text mining of the figure suggests these Homo sapiens genes: SLC26A5, THRB, SRR, DLAT, DLD, PDHA1, PDHA2, PDHB, PDHX

Caption: The biosynthetic pathway for propionyl-CoA. (A) The metabolic pathway by which propionyl-CoA is synthesized from glucose. The genes overexpressed in this study are shown in blue. Pyruvate produced by glycolysis is converted to oxaloacetate by pyruvate carboxylase, and oxaloacetate is converted to threonine through the biosynthesis of aspartate and homoserine. Threonine deaminase subsequently generates α-ketobutyrate from threonine. Then, α-ketobutyrate is converted to propionyl-CoA by the pyruvate dehydrogenase (PDH) complex. (B) Structure of the multigene modules encoding enzymes in the aspartate/α-ketobutyrate pathway that were constructed in this study. Each gene expression cassette included the native TEF1 promoter and LIP2 terminator. (C) The genes included in the modules and the enzymes they encode.
